Organism: Homo sapiens
Source: CollecTRI
Content: signed transcription factor to target gene interactions collected from curated and text-mined resources

Activated targets (155):
- COL5A2: TFactS; PMID 11279127
- HOXD11: NTNU curated (sign from the factor's usual mode); PMID 24016758
- MYF5: ExTRI, NTNU curated; PMID 21159776
- TIMP1: GEREDB, TFactS; PMID 11279127, 20869563
- ELN: GEREDB; PMID 15591413
- JUN: ExTRI, NTNU curated, TFactS, TRRUST; PMID 10022869, 12374795
- MMP9: ExTRI, NTNU curated, TFactS, TRRUST (sign from the factor's usual mode); PMID 15086314, 16619037, 23161884
- TPSAB1: GEREDB, TFactS; PMID 14527958, 16730810
- FSHB: ExTRI, NTNU curated, TFactS; PMID 12554780, 14701940, 14764653, 15375186, 15707600, 15761025, 18022758, 20371653, 21664424, 24601881
- HGF: ExTRI, NTNU curated; PMID 20852387
- APP (amyloid beta precursor protein): ExTRI, NTNU curated; PMID 15242331
- FOXP3: ExTRI, GOA, IntAct, NTNU curated, TRRUST; PMID 18157133, 19701891, 20937549, 22908322, 23243069, 25065622, 26365427
- FST: ExTRI, GEREDB, NTNU curated, TFactS, TRRUST; PMID 11181520, 18184649, 19106105, 23567549, 24330518
- HAS1: ExTRI, NTNU curated; PMID 23123404
- APOC3: ExTRI, GEREDB, NTNU curated, TFactS, TRRUST; PMID 10995777, 11229886
- AHR: TFactS, TRRUST; PMID 11259615
- F12: GEREDB; PMID 20142324
- MET: TFactS; PMID 15339794
- SRF: GEREDB (sign from the factor's usual mode); PMID 14654367
- POR: DoRothEA-A, HTRI, TRRUST (sign from the factor's usual mode); PMID 21393444
- LTBP4: ExTRI, NTNU curated, TRRUST (sign from the factor's usual mode); PMID 23741501
- DAP: ExTRI, NTNU curated; PMID 11740493
- CCL20: CytReg; PMID 25918170
- GLI2: ExTRI, NTNU curated, TFactS, TRRUST; PMID 19797115
- IL9: CytReg, ExTRI, IntAct, NTNU curated; PMID 22503540, 23913959, 26365427
- TGFBR2: ExTRI, NTNU curated (sign from the factor's usual mode); PMID 16713975
- MDM2 (MDM2 proto-oncogene): ExTRI, GEREDB, NTNU curated; PMID 19955655
- COL1A1: GEREDB, IntAct, TFactS; PMID 11279127, 20869563, 27728806
- FOXO3 (forkhead box O3): IntAct (sign from the factor's usual mode); PMID 25065622
- FSHR: ExTRI, NTNU curated; PMID 19535790
- TNFRSF11B: TFactS; PMID 11451955
- ZYX: ExTRI, NTNU curated; PMID 22778267
- IL5: ExTRI, NTNU curated (sign from the factor's usual mode); PMID 11790301
- AGTR1: GEREDB (sign from the factor's usual mode); PMID 17601799
- DMP1: TFactS; PMID 12489180
- HES1: ExTRI, NTNU curated; PMID 17981798
- CCND3: ExTRI, NTNU curated (sign from the factor's usual mode); PMID 16055503
- CCL2: CytReg, GEREDB; PMID 14752027, 19406748
- MMP2: GEREDB (sign from the factor's usual mode); PMID 16018191, 20869563
- CDKN2B: ExTRI, NTNU curated, SIGNOR; PMID 14647420, 15326485, 16819512, 23032366
- CDKN2A: GEREDB (sign from the factor's usual mode); PMID 18655107
- IL2 (interleukin 2): CytReg, ExTRI, NTNU curated (sign from the factor's usual mode); PMID 21862595
- COL6A2: TFactS; PMID 11279127
- SLC5A8: ExTRI, GEREDB, NTNU curated; PMID 20732443
- TNFSF13B: CytReg, ExTRI, NTNU curated; PMID 18334541, 22039367
- VEGFA: ExTRI, GEREDB, NTNU curated, TFactS, TRRUST; PMID 11486006, 15188178, 15191565, 15629128, 18952601, 20631490, 21057546, 22740248
- ACTG2: ExTRI, GEREDB, NTNU curated (sign from the factor's usual mode); PMID 12702545, 20123992
- ITGA11: TFactS; PMID 19913614
- ANKRD1: TFactS; PMID 11139470
- INS (insulin): ExTRI, GEREDB, NTNU curated; PMID 18951876, 19265200
- E2F2: ExTRI, NTNU curated (sign from the factor's usual mode); PMID 16055503
- FGF2 (fibroblast growth factor 2): ExTRI, GEREDB, NTNU curated; PMID 17637743, 25374926
- CILP: ExTRI, NTNU curated; PMID 16413503
- NOX4: ExTRI, NTNU curated; PMID 22728268
- BAMBI: ExTRI, NTNU curated, TFactS, TRRUST; PMID 15240101
- INHA: ExTRI, NTNU curated; PMID 16720723
- COL7A1: TFactS, TRRUST; PMID 9582342, 9843964
- HOXB1: GEREDB (sign from the factor's usual mode); PMID 19580801
- COL6A3: TFactS; PMID 11279127
- PTHLH: ExTRI, NTNU curated, TFactS, TRRUST; PMID 11473361, 11590145, 12628005, 24330518
- ACTA2: ExTRI, GEREDB, NTNU curated, TFactS; PMID 12702545, 15306544, 16858008, 17303001, 19261809, 21990365, 24446247
- TNC: ExTRI, NTNU curated, TFactS, TRRUST; PMID 15001984
- RGCC: ExTRI, NTNU curated; PMID 21613609
- EPO: ExTRI, NTNU curated, TFactS, TRRUST; PMID 14741200
- CD79A: ExTRI, NTNU curated; PMID 11385614
- ANGPTL4: ExTRI, NTNU curated, TRRUST; PMID 24330518
- CTNNB1: ExTRI, GEREDB, NTNU curated; PMID 14706452, 16484320
- CDKN1B: GEREDB (sign from the factor's usual mode); PMID 14633126
- VDR: TRRUST; PMID 17471513
- RHOA (ras homolog family member A): ExTRI, NTNU curated; PMID 18631173
- PPARG: ExTRI, GEREDB, NTNU curated; PMID 12457461, 12524424, 21836474, 21926264
- ALPI: TFactS; PMID 17290010
- CDKN1A (cyclin dependent kinase inhibitor 1A): ExTRI, NTNU curated, TRRUST; PMID 10506225, 10601254, 10878024, 14583455, 14647420, 14755691, 16819512, 17516505, 9618481
- VIM: TFactS
- FBLN5: ExTRI, NTNU curated (sign from the factor's usual mode); PMID 16837650
- EDN1 (endothelin 1): ExTRI, NTNU curated, TFactS; PMID 15838328, 16740983, 17376964, 22301113
- TPSD1: ExTRI, NTNU curated; PMID 16730810
- HEY1: TFactS; PMID 14739937
- MXD1: NTNU curated, TRRUST (sign from the factor's usual mode); PMID 21345218
- SMAD7: DoRothEA-A, ExTRI, HTRI, NTNU curated, TFactS, TRRUST; PMID 10559222, 10753944, 10823886, 10839991, 10843994, 10887185, 10973944, 12761881, 15183844, 15579469
- AR (androgen receptor): ExTRI, GEREDB (sign from the factor's usual mode); PMID 11280774, 12226080
- TGFB1: CytReg, ExTRI, NTNU curated, TRRUST; PMID 10708950, 19214138, 26553048, 27974707
- LGALS9: GOA, IntAct; PMID 25065622
- GREM1: GEREDB; PMID 19031438
- RHOB: GEREDB; PMID 18631173
- SSTR2: TFactS; PMID 11278805
- TIMP3: GEREDB, TFactS; PMID 18471442
- COL2A1: GEREDB; PMID 15240008, 15623506
- DSG4: NTNU curated (sign from the factor's usual mode); PMID 18692037
- THBS2: GEREDB; PMID 15905080
- MYOG: GEREDB (sign from the factor's usual mode); PMID 18753451, 20471380
- ITGB1: TFactS; PMID 20709799
- FSTL3: NTNU curated, TRRUST (sign from the factor's usual mode); PMID 11571638
- SERPINE1: DoRothEA-A, ExTRI, HTRI, NTNU curated, TFactS, TRRUST; PMID 10092624, 10557285, 11387330, 11590145, 12551947, 15198928, 15561701, 15840021, 16169848, 17761371, 18333754, 19132220 and 11 more
- PTPRK: ExTRI, NTNU curated (sign from the factor's usual mode); PMID 19864455
- ACHE: ExTRI, GEREDB, NTNU curated; PMID 19468687
- BBC3: ExTRI, NTNU curated (sign from the factor's usual mode); PMID 23243310
- GAST: ExTRI, GEREDB, NTNU curated, TFactS; PMID 15292219, 16139800, 21445336
- DSPP: ExTRI, GEREDB, NTNU curated, TFactS (sign from the factor's usual mode); PMID 12489180, 15353247
- CCN2: ExTRI, GEREDB, NTNU curated; PMID 11590167, 15987746, 16469114, 19309720, 19570811, 20222112, 21986102, 22329991, 22576977, 23249750
- OSR2: ExTRI, NTNU curated (sign from the factor's usual mode); PMID 22542937
- IL31: CytReg; PMID 24140943
- FOS: GEREDB (sign from the factor's usual mode); PMID 9732876
- COL1A2: ExTRI, NTNU curated, TFactS; PMID 10797313, 11007770, 11114293, 11134049, 11279127, 12515830, 12759229, 12917425, 14512876, 16319104, 16849317, 18771671 and 4 more
- MMP13 (matrix metallopeptidase 13): ExTRI, GEREDB, NTNU curated; PMID 12270924, 15084595, 16407850
- MMP1: ExTRI, NTNU curated, TFactS (sign from the factor's usual mode); PMID 10995748, 11502752
- IL23A: CytReg, ExTRI, NTNU curated; PMID 18802055
- FN1: ExTRI, GEREDB, NTNU curated, TFactS; PMID 12207925, 15525600, 16469949
- IFNB1: ExTRI, GEREDB, NTNU curated; PMID 14729983
- VIP: TFactS; PMID 11259431
- hsa-miR-433-3p: ExTRI, NTNU curated; PMID 23868013
- BGLAP: DoRothEA-A, ExTRI, HTRI, NTNU curated, TFactS, TRRUST (sign from the factor's usual mode); PMID 11278818, 11331591
- SPP1: ExTRI, NTNU curated, TFactS; PMID 11042172, 21294585
- TRIM63: ExTRI, NTNU curated; PMID 24438338, 24920680
- EGR2: ExTRI, NTNU curated; PMID 21514423
- TGFB3: ExTRI, NTNU curated (sign from the factor's usual mode); PMID 16891311
- MSTN: NTNU curated (sign from the factor's usual mode); PMID 16885393
- FOXA2: ExTRI, NTNU curated, TRRUST (sign from the factor's usual mode); PMID 21625455
- ASPN: ExTRI, GEREDB, NTNU curated; PMID 17804408
- TNFSF13: ExTRI, NTNU curated; PMID 21784102
- LAMC1: ExTRI, NTNU curated; PMID 11801598
- CREB1 (cAMP responsive element binding protein 1): GEREDB (sign from the factor's usual mode); PMID 17226765
- SLC5A2: ExTRI, NTNU curated; PMID 23390498
- ACTA1: ExTRI, NTNU curated (sign from the factor's usual mode); PMID 12702545
- NOTCH3: ExTRI, NTNU curated; PMID 17981798
- SERPINB5: NTNU curated, TFactS; PMID 17204482
- ERF: ExTRI, NTNU curated; PMID 9765209
- LEP: ExTRI, GEREDB, NTNU curated (sign from the factor's usual mode); PMID 12524424
- CXCL1: CytReg; PMID 26252654
- JAG1: GEREDB (sign from the factor's usual mode); PMID 20833210
- GADD45B (growth arrest and DNA damage inducible beta): ExTRI, GEREDB, NTNU curated; PMID 12933797, 14630914
- BIRC5: GEREDB (sign from the factor's usual mode); PMID 18504435
- PLAU (plasminogen activator, urokinase): ExTRI, NTNU curated; PMID 21798735
- ANGPTL2: ExTRI, NTNU curated; PMID 23261458
- SNAI1: ExTRI, NTNU curated; PMID 18618014
- CSRP2 (cysteine and glycine rich protein 2): ExTRI, GEREDB, NTNU curated; PMID 16735029
- TPSB2: TFactS; PMID 15451032
- PDGFB: ExTRI, NTNU curated; PMID 10828062, 16308570
- COL3A1: TFactS; PMID 11279127
- CCND1: GEREDB, NTNU curated (sign from the factor's usual mode); PMID 18024957
- TAGLN: ExTRI, NTNU curated, TFactS; PMID 14654367, 16224064, 16876108, 17981798, 18245174, 19344627, 24464808
- CCND2 (cyclin D2): ExTRI, NTNU curated, TRRUST; PMID 16055503, 24416423
- ID1 (inhibitor of DNA binding 1): ExTRI, NTNU curated (sign from the factor's usual mode); PMID 19079362
- PSME3: ExTRI, NTNU curated (sign from the factor's usual mode); PMID 24157709
- SIRT1: ExTRI, NTNU curated; PMID 22610349, 23161884
- PIN1 (peptidylprolyl cis/trans isomerase, NIMA-interacting 1): GOA; PMID 24964035
- CCNG2 (cyclin G2): ExTRI, NTNU curated; PMID 21532621
- CCN1: GEREDB, TFactS (sign from the factor's usual mode); PMID 15955090, 16616811
- ZFP36: TFactS, TRRUST; PMID 12754205
- SGCA: ExTRI, GEREDB, NTNU curated (sign from the factor's usual mode); PMID 19729026
- PSMD9: GEREDB; PMID 19782349
- FABP2: TFactS; PMID 17290010
- CCL21: GEREDB; PMID 19855398
- IFNG: CytReg, ExTRI, NTNU curated (sign from the factor's usual mode); PMID 16713975
- COL6A1: TFactS; PMID 11279127

Repressed targets (35):
- STAT4 (signal transducer and activator of transcription 4): GEREDB; PMID 18804287
- IL1B (interleukin 1 beta): GEREDB; PMID 16371439
- PAX6 (paired box 6): ExTRI, NTNU curated, TFactS; PMID 17251190
- NOS2 (nitric oxide synthase 2): ExTRI, GEREDB, NTNU curated; PMID 14754879
- CDC25A (cell division cycle 25A): SIGNOR; PMID 22740686
- GSC (goosecoid homeobox): ExTRI, NTNU curated; PMID 9702197
- GCLC (glutamate-cysteine ligase catalytic subunit): TFactS; PMID 15629866
- RUNX2 (RUNX family transcription factor 2): ExTRI, NTNU curated; PMID 11331591, 21612856
- PPARD (peroxisome proliferator activated receptor delta): ExTRI, GEREDB, NTNU curated; PMID 15470497
- SELENOP (selenoprotein P): ExTRI, NTNU curated, TFactS; PMID 11568450, 11733012
- LHB (luteinizing hormone subunit beta): ExTRI, NTNU curated; PMID 20149866
- CDH1 (cadherin 1): ExTRI, GEREDB, NTNU curated; PMID 19597490, 21798735, 24424784
- TBX21 (T-box transcription factor 21): GEREDB; PMID 18768831
- CLDN3 (claudin 3): GEREDB; PMID 19597490
- TNF (tumor necrosis factor): GEREDB; PMID 18804287
- MEF2C (myocyte enhancer factor 2C): GEREDB; PMID 15044954
- XIAP (X-linked inhibitor of apoptosis): GEREDB; PMID 16603637
- SMN2 (survival of motor neuron 2, centromeric): ExTRI, NTNU curated; PMID 20123992, 21965288
- STAR (steroidogenic acute regulatory protein): ExTRI, NTNU curated; PMID 9918804
- IL17A (interleukin 17A): GEREDB; PMID 18804287
- SLC5A5 (solute carrier family 5 member 5): ExTRI, NTNU curated, TFactS; PMID 14623893
- SFTPB (surfactant protein B): ExTRI, NTNU curated; PMID 12161428, 18003659
- CYP17A1 (cytochrome P450 family 17 subfamily A member 1): ExTRI, GEREDB, NTNU curated, TFactS, TRRUST; PMID 17786540
- CIITA (class II major histocompatibility complex transactivator): GEREDB; PMID 11418665
- BCL2 (BCL2 apoptosis regulator): ExTRI, NTNU curated, SIGNOR; PMID 16766264
- OCLN (occludin): GEREDB; PMID 19597490
- MYC (MYC proto-oncogene, bHLH transcription factor): DoRothEA-A, ExTRI, NTNU curated, SIGNOR, TRRUST; PMID 11689553, 14993291, 15930298, 16205635, 17114344, 17132729, 20516082, 25238097
- ESR1 (estrogen receptor 1): GEREDB; PMID 15192076
- ASIC3 (acid sensing ion channel subunit 3): ExTRI, GEREDB, NTNU curated; PMID 18466073
- IL6 (interleukin 6): ExTRI, GEREDB, NTNU curated; PMID 12672795, 12853969, 14754879, 18804287
- CSN2 (casein beta): ExTRI, GEREDB, NTNU curated; PMID 18024957, 18335503
- CYP7A1 (cytochrome P450 family 7 subfamily A member 1): ExTRI, NTNU curated, TRRUST; PMID 17920062
- TERT (telomerase reverse transcriptase): ExTRI, GEREDB, NTNU curated, TFactS, TRRUST; PMID 16205635, 16474430, 16785237, 17881189, 17934056, 19193721, 20842112
- MYOCD (myocardin): ExTRI, NTNU curated; PMID 21402709
- BAX (BCL2 associated X, apoptosis regulator): GEREDB; PMID 11906909, 16603637

Transcription factor: SMAD3 (SMAD family member 3)
